Relations of Homo sapiens 5beta-cholestane-3alpha,7alpha,12alpha-triol in Recon X, through Pathway Commons
Pathway Commons derived these pairs by rule from the database's reactions. Any PMIDs belong to those reactions, and may not test the pair.

5beta-cholestane-3alpha,7alpha,12alpha-triol is produced from 5beta-cholestane-3alpha,7alpha,12alpha,26-tetrol [PMID 271969, 1591235, 4026854, 7077149]; 7alpha,12alpha-dihydroxy-5beta-cholestan-3-one [PMID 1591235, 3459552, 11158055, 12543708].
5beta-cholestane-3alpha,7alpha,12alpha-triol is used to produce 5beta-cholestane-3alpha,7alpha,12alpha,25-tetrol [PMID 9931427, 10706592, 11454857]; 5beta-cholestane-3alpha,7alpha,12alpha,26-tetrol [PMID 271969, 1591235, 1708392, 2019602, 4026854, 7077149 and 1 more]; 7alpha,12alpha-dihydroxy-5beta-cholestan-3-one [PMID 1591235, 3459552].